Pathway figure: Adaptation of the Invasive Plant (Sphagneticola trilobata L. Pruski) to a High Cadmium Environment by Hybridizing With Native Relatives
Paper: Adaptation of the Invasive Plant (Sphagneticola trilobata L. Pruski) to a High Cadmium Environment by Hybridizing With Native Relatives. Lei Gao, et al. Front Plant Sci. 2022;13:905577. PMC9277564, F6

Caption: The key genes in abscisic acid ABA (Left) and auxin IAA (Right) synthesis pathway. The DEGs (Pyrabactin resistance/pyr1-like (PYR/PYL), Serine/threonine protein phosphatase (PP2C), Sucrose non-fermenting 1-related protein kinase 2 (SnRK2), ABA responsive element binding factors (ABFs)) in invasive plant and hybrid under Cd stress were located in the ABA synthesis pathway, and the DEGs (Auxin receptor (TIR1), Auxin/indole-3-acetic acid (Aux/IAA), Auxin response factor (ARF), Gretchen hagen 3 (GH3), Small auxin-up RNA (SAUR)) were located in the IAA synthesis pathway.
